L-isoleucine (Homo sapiens): relations recorded in Recon X
The pairs below are inferred automatically from reactions and complexes. Any citations are for those, not for the pair itself.

L-isoleucine is produced from 3-methyl-2-oxovalerate [PMID 6933702, 9165094]; Apotransferrin [PMID 17466261]; L-glutamate(1-) [PMID 6933702, 9165094]; Prothrombin [PMID 17466261]; apo-[acyl-carrier protein] [PMID 17466261].
L-isoleucine is used to produce 3-methyl-2-oxovalerate [PMID 6933702, 9165094]; Apotransferrin [PMID 911815, 10049700, 10574970, 11389679, 11557028, 11564694 and 4 more]; L-glutamate(1-) [PMID 6933702, 9165094]; Prothrombin [PMID 911815, 10049700, 10574970, 11389679, 11557028, 11564694 and 4 more]; adenosine 5'-monophosphate [PMID 911815, 1874447, 1998498, 2176490, 2785919, 3170595 and 23 more]; apo-[acyl-carrier protein] [PMID 911815, 10049700, 10574970, 11389679, 11557028, 11564694 and 4 more]; thioredoxin dithiol [PMID 1874447, 1998498, 2176490, 2785919, 3170595, 10591208 and 8 more].
L-isoleucine reacts with 2-oxoglutarate(2-) [PMID 6933702, 9165094]; L-alanine [PMID 911815, 1874447, 1998498, 2176490, 2785919, 3170595 and 23 more]; L-argininium(1+) [PMID 911815, 8602861, 8661012, 10049700, 10395894, 10574970 and 15 more]; L-asparagine [PMID 911815, 1874447, 1998498, 2176490, 2785919, 3170595 and 23 more]; L-aspartate(1-) [PMID 911815, 1874447, 1998498, 2176490, 2785919, 3170595 and 23 more]; L-cysteine [PMID 911815, 1874447, 1998498, 2176490, 2785919, 3170595 and 23 more]; L-glutamate(1-) [PMID 911815, 1874447, 1998498, 2176490, 2785919, 3170595 and 23 more]; L-glutamine [PMID 911815, 1874447, 1998498, 2176490, 2785919, 3170595 and 23 more]; L-histidine [PMID 911815, 1874447, 1998498, 2176490, 2785919, 3170595 and 23 more]; L-leucine [PMID 911815, 1874447, 1998498, 2176490, 2785919, 3170595 and 23 more]; L-lysinium(1+) [PMID 911815, 1874447, 1998498, 2176490, 2785919, 3170595 and 23 more]; L-methionine [PMID 911815, 1874447, 1998498, 2176490, 2785919, 3170595 and 23 more]; L-phenylalanine [PMID 911815, 1874447, 1998498, 2176490, 2785919, 3170595 and 23 more]; L-proline [PMID 911815, 1874447, 1998498, 2176490, 2785919, 3170595 and 23 more]; L-serine [PMID 911815, 1874447, 1998498, 2176490, 2785919, 3170595 and 23 more]; L-threonine [PMID 911815, 1874447, 1998498, 2176490, 2785919, 3170595 and 23 more]; L-tryptophan [PMID 911815, 1874447, 1998498, 2176490, 2785919, 3170595 and 23 more]; L-tyrosine [PMID 911815, 1874447, 1998498, 2176490, 2785919, 3170595 and 23 more]; L-valine [PMID 911815, 1874447, 1998498, 2176490, 2785919, 3170595 and 23 more]; beta-Casomorphin (1-6) [PMID 10969042, 11815627]; beta-casochemotide-1 [PMID 10969042, 11815627]; glycine [PMID 911815, 1874447, 1998498, 2176490, 2785919, 3170595 and 23 more].